OIP5 (Homo sapiens): relations recorded in Comparative Toxicogenomics Database
This database curates links between chemicals and genes. Its gene-to-gene pairs are inferred by rule, often only because both genes are linked to the same chemical, so the cited papers may not show a direct effect.

OIP5 has its expression controlled by INS [PMID 28628672].
OIP5 is affected by (-)-epigallocatechin 3-gallate [PMID 22079256]; 17beta-estradiol [PMID 18310284]; 2,3,7,8-tetrachlorodibenzodioxine [PMID 20106945, 21632981, 21802500, 32109520]; 2-methylcholine [PMID 21179406]; 3-isobutyl-1-methyl-7H-xanthine [PMID 28628672]; Aflatoxin B2 alpha [PMID 30157460]; Enterolactone [PMID 19167446]; FR900359 [PMID 37730182]; N(alpha)-methyl-L-tryptophan [PMID 31054353]; Resveratrol [PMID 19167446]; aflatoxin B1 [PMID 20106945, 30157460]; all-trans-retinoic acid [PMID 33167477]; antimycin A [PMID 33512557]; atrazine [PMID 22378314]; azathioprine [PMID 22623647]; azoxystrobin [PMID 33512557]; benzo[a]pyrene [PMID 20064835, 21802500]; benzo[a]pyrene diol epoxide I [PMID 20382639]; benzo[e]pyrene [PMID 30157460]; bis(2-chloroethyl) sulfide [PMID 25102026]; bisphenol A [PMID 25181051, 28628672, 29275510, 30816183, 32528016]; cadmium atom [PMID 24376830]; caffeine [PMID 35688186]; calcitriol [PMID 21592394]; cisplatin [PMID 27392435].
OIP5 is affected by cobalt dichloride [PMID 19320972, 19376846]; copper(II) sulfate [PMID 19549813]; coumarin [PMID 35688186]; coumestrol [PMID 19167446]; cyclosporin A [PMID 20106945, 21632981, 25562108, 27989131]; deguelin [PMID 33512557]; deoxynivalenol [PMID 31863870]; dexamethasone [PMID 28628672]; dioxygen [PMID 26516004]; ethanol [PMID 29432896]; folic acid [PMID 24657277]; hydrogen peroxide [PMID 20044591]; indometacin [PMID 28628672]; leflunomide [PMID 28988120]; methapyrilene [PMID 30157460]; methotrexate [PMID 24657277]; palbociclib [PMID 22869556]; paracetamol [PMID 22230336]; perfluorooctanoic acid [PMID 36326898]; phytoestrogen [PMID 18310284]; picoxystrobin [PMID 33512557]; potassium chromate [PMID 22079256]; propanal [PMID 26079696]; pyrimidifen [PMID 33512557]; quercetin [PMID 21632981].
OIP5 is affected by rotenone [PMID 33512557]; silicon dioxide [PMID 23806026, 25895662]; sodium arsenite [PMID 29301061]; sunitinib [PMID 31533062]; testosterone [PMID 21592394]; thapsigargin [PMID 22378314]; valproic acid [PMID 27188386, 29154799, 35594946]; zoledronic acid [PMID 24714768].